Pathway figure: HBSP regulation on PI3K/Akt signaling to affect Fas-apoptotic pathway
Paper: Hepatitis B Spliced Protein (HBSP) Suppresses Fas-Mediated Hepatocyte Apoptosis via Activation of PI3K/Akt Signaling. Shu-Xiang Wu, et al. J Virol. 2018 Dec 1;92(23):e01273-18. PMC6232459, FIG 7
Automatic matches of the figure's words to Homo sapiens gene names (unchecked): FAS, PDPK1, FADD

Caption: Schematic representation of HBSP regulation on PI3K/Akt signaling to affect Fas-apoptotic pathway.
